# HSF2 (heat shock transcription factor 2)

Organism: Homo sapiens
Source: CollecTRI
Content: signed transcription factor to target gene interactions collected from curated and text-mined resources

Activated targets (6):
- HIF1A (hypoxia inducible factor 1 subunit alpha): ExTRI, NTNU curated, TRRUST; PMID 21258402
- TNFSF11 (TNF superfamily member 11): CytReg, ExTRI, GEREDB, TRRUST; PMID 14699143, 15731115, 17891780, 19556344
- HSPA6 (heat shock protein family A (Hsp70) member 6): SIGNOR; PMID 12813038
- CLU (clusterin): ExTRI, GEREDB, NTNU curated; PMID 16336210, 16541486
- HSPA4 (heat shock protein family A (Hsp70) member 4): DoRothEA-A, ExTRI, HTRI, TRRUST; PMID 12813038, 1508207, 20937767, 8035809, 8114740, 9738016
- CRYAB (crystallin alpha B): ExTRI, GEREDB; PMID 11328606

Repressed targets (4):
- MAP2K4 (mitogen-activated protein kinase kinase 4): TRRUST; PMID 11557063
- ZNF804A (zinc finger protein 804A): Pavlidis2021; PMID 30670685
- ZFAND2A (zinc finger AN1-type containing 2A): ExTRI, NTNU curated; PMID 24619424
- MAPK8 (mitogen-activated protein kinase 8): TRRUST; PMID 11557063

Targets with no sign in the literature, counted as activated by default (16):
- HSPA1A (heat shock protein family A (Hsp70) member 1A): ExTRI; PMID 18570919
- IL6 (interleukin 6): ExTRI; PMID 21258402
- ROS1 (ROS proto-oncogene 1, receptor tyrosine kinase): ExTRI; PMID 15731115
- DACH1 (dachshund family transcription factor 1): ExTRI; PMID 17891780
- FOS (Fos proto-oncogene, AP-1 transcription factor subunit): ExTRI, NTNU curated, TRRUST; PMID 17915561
- HSP90AA1 (heat shock protein 90 alpha family class A member 1): ExTRI; PMID 17915561
- PRKACA (protein kinase cAMP-activated catalytic subunit alpha): ExTRI; PMID 15731115
- ALB (albumin): ExTRI; PMID 8892761
- TXN (thioredoxin): ExTRI, TRRUST; PMID 9374530
- HSP90B2P (heat shock protein 90 beta family member 2, pseudogene): ExTRI; PMID 10224043, 15497507, 17213196, 8080921
- HSPA1B (heat shock protein family A (Hsp70) member 1B): ExTRI; PMID 18434628, 19336471
- HSF2 (heat shock transcription factor 2): ExTRI; PMID 12527426, 15731115, 21792930, 9182556
- IL12A (interleukin 12A): ExTRI; PMID 16600913
- SUMO1 (small ubiquitin like modifier 1): ExTRI; PMID 11278381
- CDK5R1 (cyclin dependent kinase 5 regulatory subunit 1): NTNU curated; PMID 16600913
- HSPB1 (heat shock protein family B (small) member 1): ExTRI; PMID 17915561
